OptFlux repository model AraGEM: Asparagine drain
Organism: Arabidopsis thaliana
1 reaction.

reaction | equation | compartment | EC | gene rule | PMID
Bc25 | L-Asparaginyl-tRNA(Asn)_c [cytosol] → L-Asparagine_biomass [biomass] + tRNA(Asn)_c [cytosol] | several | - | - | -